IL17RB
Type: protein
Organism: Homo sapiens
Identifier: Q9NRM6
Protein name: Interleukin-17 receptor B

Curated causal relations that act on it:
- IL17B (Interleukin-17B) up-regulates IL17RB by binding.
  Evidence (PMID 10749887; Homo sapiens, neutrophil, ovary, brain, kidney): Here we report on the discovery of a novel il-17 homolog (il-17b), together with the identification of a novel cell surface receptor that specifically binds to it. We detail the molecular cloning, tissue distribution, and expression of both il-17b and il-17br, describe thein vivo activity of il-17b, and demonstrate binding to il-17br.